MNXR112606: R09169

Reaction: Pyrene-1,2-oxide (MNXM12820) + H2O (WATER) = O2 (MNXM735438) + pyrene (MNXM9067)
Not balanced or not checked.
Compounds:
- Pyrene-1,2-oxide (MNXM12820; chebi:81618), C16H10O, charge 0, SMILES C1=CC2=C3C(=C1)C=CC1=CC4OC4C(=C13)C=C2
- H2O (WATER; mnx:WATER), H2O, charge 0, SMILES [H]O[H]
- O2 (MNXM735438; chebi:15379), O2, charge 0, SMILES O=O
- pyrene (MNXM9067; chebi:39106), C16H10, charge 0, SMILES C1=CC2=C3C(=C1)C=CC1=CC=CC(=C13)C=C2
EC numbers: 1.14.-.-

The same reaction in each source database:
- KEGG R09169: Pyrene + Oxygen <=> Pyrene-1,2-oxide + H2O
- ModelSEED rxn16031 (R09169): O2 + 2 H+ + Pyrene = H2O + Pyrene-1,2-oxide
